Sphingosine Kinase: Role in Regulation of Bioactive Sphingolipid Mediators in Inflammation
Sphingosine Kinase: Role in Regulation of Bioactive Sphingolipid Mediators in Inflammation. Ashley J. Snider, et al. Biochimie. ;92(6):707-715. PMC2878898, Figure 2

Various agonists or stimuli bind and activate their respective receptors, leading to the activation of the SK/S1P pathway by both known and unknown mechanisms. Shown are molecules implicated in the phosphorylation (ERK and PKC) and/or the activation (PLD) of SK. Once activated by phosphorylation or by undefined mechanisms, SK is thought to translocate to the plasma membrane where it comes into contact with its substrate, sphingosine. SK then catalyzes the formation of S1P, which can act as an intracellular signaling molecule, or it can be exported via ABCC transporters to act in an autocrine or paracrine manner. Once activated, S1PRs elicit specific G-protein-mediated signals and this is followed by receptor internalization. Receptors are then recycled or degraded. ERK: extracellular regulated kinase; PKC: protein kinase c; PLD: phospholipase D; SK: sphingosine kinase; S1P: sphingosine 1-phosphate; S1PRs: sphingosine 1-phosphate receptors.
